Pld3, phospholipase D family, member 3 (Mus musculus)
=====================================================

Lipid-related gene in the LIPID MAPS Proteome Database (LMP006309). Gene ID 18807. UniProt O35405.

Synonyms: Sam-9
Map Location: 7 A3 7
EC Number: 3.1.4.4
Catalytic Activity: A phosphatidylcholine + H(2)O = choline + a phosphatidate.
Function: Probably involved in APP processing. {ECO:0000250}.
Ptm: Glycosylated. {ECO:0000250}.
Similarity: Belongs to the phospholipase D family. {ECO:0000305}.
Similarity: Contains 2 PLD phosphodiesterase domains. {ECO:0000255 PROSITE-ProRule:PRU00153}.
Subcellular Location: Endoplasmic reticulum membrane {ECO:0000250}; Single-pass type II membrane protein {ECO:0000250}.
Subunit: Interacts with APP. {ECO:0000250}.
Tissue Specificity: Expressed at higher level in brain than in non-nervous tissue. Probably highly expressed in neurons. Expressed in mature neurons of the forebrain and appears to be turned on at late stages of neurogenesis. Expressed during late neuronal development in the forebrain. {ECO:0000269 PubMed:9813063}.
KEGG pathways: Ether lipid metabolism; Glycerophospholipid metabolism; Metabolic pathways
Reactome pathways: Synthesis of PG
GO function: N-acylphosphatidylethanolamine-specific phospholipase D activity (IEA); phospholipase D activity (ISS)
GO process: lipid catabolic process (IEA)
GO component: endoplasmic reticulum membrane (TAS); extracellular vesicular exosome (IEA); integral component of membrane (IEA)
Domains: Phospholipase D/Transphosphatidylase